A lipid-related gene of Arabidopsis thaliana (LIPID MAPS Proteome Database).

EC Number: 2.7.1.68
Summary: Type I phosphatidylinositol-4-phosphate 5-kinase. Preferentially phosphorylates PtdIns4P. Induced by water stress and abscisic acid in Arabidopsis thaliana. Expressed in procambial cells of leaves, flowers and roots. A N-terminal Membrane Occupation and Recognition Nexus (MORN)affects enzyme activity and distribution.
Catalytic Activity: ATP + 1-phosphatidyl-1D-myo-inositol 4- phosphate = ADP + 1-phosphatidyl-1D-myo-inositol 4,5-bisphosphate.
Function: Catalyzes the synthesis of phosphatidylinositol 4,5- bisphosphate and phosphatidylinositol 3,4-bisphosphate. {ECO:0000269 PubMed:11672432}.
Induction: By abscisic acid (ABA), drought and salt treatment. {ECO:0000269 PubMed:9753781}.
Ptm: Phosphorylation inactivates the enzyme. {ECO:0000269 PubMed:11672432}.
Similarity: Contains 1 PIPK domain. {ECO:0000255 PROSITE- ProRule:PRU00781}.
Similarity: Contains 7 MORN repeats. {ECO:0000305}.
Tissue Specificity: Expressed in the whole plant, preferentially in roots. Strongly expressed in meristematic tissues, namely procambial cell layers. {ECO:0000269 PubMed:11489170, ECO:0000269 PubMed:9753781}.
KEGG pathways: Endocytosis; Inositol phosphate metabolism; Metabolic pathways
Reactome pathways: Synthesis of PIPs at the plasma membrane
GO function: 1-phosphatidylinositol-4-phosphate 5-kinase activity (IDA); actin filament binding (IDA); actin monomer binding (IDA); ATP binding (IEA); phosphatidylinositol phosphate kinase activity (IDA)
GO process: phosphatidylinositol phosphorylation (IDA); response to stress (IEA)
GO component: plasma membrane (IDA)
Domains: MORN motif; Phosphatidylinositol-4-phosphate 5-kinase; Phosphatidylinositol-4-phosphate 5-kinase, C-terminal; Phosphatidylinositol-4-phosphate 5-kinase, N-terminal domain; Phosphatidylinositol-4-phosphate 5-kinase, core; Phosphatidylinositol-4-phosphate 5-kinase, core, subgroup; Phosphatidylinositol-4-phosphate 5-kinase, plant

Together, these records describe PIP5K1, phosphatidylinositol-4-phosphate 5-kinase 1 (Arabidopsis thaliana).